EC 1.2.3.1: aldehyde oxidase (BRENDA) (part 2 of 10)
Reaction: an aldehyde + H2O + O2 = a carboxylate + H2O2
KM in Mus musculus: 0.0455 mM for Heptanal (pH 8, 37°C) [Kuecuekgoeze 2018]; 0.0483 mM for pentanal (wild-type, pH 8.0, 37°C) [Kuecuekgoeze 2018]; 0.0513 mM for phenylacetaldehyde (pH 8, 37°C) [Kuecuekgoeze 2018]; 0.0559 mM for Salicylaldehyde (mutant V1016L, pH 8.0, 37°C) [Kuecuekgoeze 2018]; 0.057 mM for pentanal (mutant M1088T, pH 8.0, 37°C) [Kuecuekgoeze 2018]; 0.0575 mM for Butanal (wild-type, pH 8.0, 37°C) [Kuecuekgoeze 2018]; 0.059 mM for Phthalazine (mutant I1018S, pH 8.0, 37°C) [Kuecuekgoeze 2018]; 0.0611 mM for phenylpropionaldehyde (pH 8, 37°C) [Kuecuekgoeze 2018]; 0.0645 mM for octanal (pH 8, 37°C) [Kuecuekgoeze 2018]; 0.0692 mM for pentanal (pH 8, 37°C) [Kuecuekgoeze 2018]; 0.0848 mM for crotonaldehyde (pH 8, 37°C) [Kuecuekgoeze 2018]; 0.0985 mM for phenylpropionaldehyde (pH 8, 37°C) [Kuecuekgoeze 2018]; 0.0989 mM for Butanal (pH 8, 37°C) [Kuecuekgoeze 2018]; 0.1134 mM for phenylacetaldehyde (pH 8, 37°C) [Kuecuekgoeze 2018]; 0.1224 mM for phenylpropionaldehyde (pH 8, 37°C) [Kuecuekgoeze 2018]; 0.1356 mM for pentanal (pH 8, 37°C) [Kuecuekgoeze 2018]; 0.2264 mM for propionaldehyde (wild-type, pH 8.0, 37°C) [Kuecuekgoeze 2018]; 0.2525 mM for 2,4-dihydroxybenzaldehyde (pH 8, 37°C) [Kuecuekgoeze 2018]; 0.2797 mM for phenylacetaldehyde (pH 8, 37°C) [Kuecuekgoeze 2018]; 0.289 mM for propionaldehyde (pH 8, 37°C) [Kuecuekgoeze 2018]; 0.2984 mM for propionaldehyde (pH 8, 37°C) [Kuecuekgoeze 2018]; 0.2984 mM for purine (pH 8, 37°C) [Kuecuekgoeze 2018]; 0.3806 mM for crotonaldehyde (pH 8, 37°C) [Kuecuekgoeze 2018]; 1.092 mM for benzaldehyde (mutant V1016F, pH 8.0, 37°C) [Kuecuekgoeze 2018]; 1.264 mM for Phthalazine (mutant V1016F, pH 8.0, 37°C) [Kuecuekgoeze 2018]; 1.303 mM for Butanal (pH 8, 37°C) [Kuecuekgoeze 2018]; 1.634 mM for propionaldehyde (pH 8, 37°C) [Kuecuekgoeze 2018]; 1.647 mM for crotonaldehyde (pH 8, 37°C) [Kuecuekgoeze 2018]; 3.181 mM for purine (pH 8, 37°C) [Kuecuekgoeze 2018]; 3.886 mM for Salicylaldehyde (mutant V1016F, pH 8.0, 37°C) [Kuecuekgoeze 2018]; 4.375 mM for acetaldehyde (pH 8, 37°C) [Kuecuekgoeze 2018]; 4.42 mM for acetaldehyde (pH 8, 37°C) [Kuecuekgoeze 2018]; 4.596 mM for acetaldehyde (wild-type, pH 8.0, 37°C) [Kuecuekgoeze 2018]; 5.566 mM for pentanal (mutant V1016F, pH 8.0, 37°C) [Kuecuekgoeze 2018]; 9.028 mM for purine (pH 8, 37°C) [Kuecuekgoeze 2018]; 12.34 mM for purine (wild-type, pH 8.0, 37°C) [Kuecuekgoeze 2018]; 18.094 mM for acetaldehyde (pH 8, 37°C) [Kuecuekgoeze 2018]
kcat in Mus musculus: 0.022 s-1 for retinaldehyde (mutant M884R, 30°C, pH 7.4) [Schumann 2009]; 0.19 s-1 for Phthalazine (wild-type, 30°C, pH 7.4) [Schumann 2009]; 0.23 s-1 for retinaldehyde (mutant V806E, 30°C, pH 7.4) [Schumann 2009]; 0.83 s-1 for retinaldehyde (wild-type, 30°C, pH 7.4) [Schumann 2009]; 1.27 s-1 for benzaldehyde (mutant M884R, 30°C, pH 7.4) [Schumann 2009]; 1.72 s-1 for Phthalazine (mutant V806E, 30°C, pH 7.4) [Schumann 2009]; 2.52 s-1 for benzaldehyde (mutant V806E, 30°C, pH 7.4) [Schumann 2009]; 2.7 s-1 for acetaldehyde (mutant V806E, 30°C, pH 7.4) [Schumann 2009]; 5.29 s-1 for benzaldehyde (wild-type, 30°C, pH 7.4) [Schumann 2009]; 8.66 s-1 for acetaldehyde (wild-type, 30°C, pH 7.4) [Schumann 2009]; 0.733 s-1 for benzaldehyde (apparent Kcat-value of recombinant mAOX3, pH 7.4, 25°C) [Mahro 2011]; 2.167 s-1 for benzaldehyde (apparent Kcat-value of native mAOX3, pH 7.4, 25°C) [Mahro 2011]; 2.333 s-1 for Butanal (apparent Kcat-value of recombinant mAOX3, pH 7.4, 25°C) [Mahro 2011]; 6.4 s-1 for Butanal (apparent Kcat-value of native mAOX3, pH 7.4, 25°C) [Mahro 2011]; 6.88 s-1 for 2-hydroxypyrimidine (apparent Kcat-value of recombinant mAOX3, pH 7.4, 25°C) [Mahro 2011]; 21.32 s-1 for 2-hydroxypyrimidine (apparent Kcat-value of native mAOX3, pH 7.4, 25°C) [Mahro 2011]; further kinetic parameters of phthalazine-DCPIP reaction in the absence or presence of the inhibitors benzamidine, menadione, norharmane, and raloxifene available in the publication [Coelho 2012]; 0.052 s-1 for N1-methylnicotinamide (K889H mutant, pH 8.0, 37°C) [Coelho 2012]; 0.17 s-1 for benzaldehyde (E1266Q mutant, pH 8.0, 37°C) [Coelho 2012]; 0.187 s-1 for N1-methylnicotinamide (A807V mutant, pH 8.0, 37°C) [Coelho 2012]; 0.197 s-1 for Phthalazine (K889H mutant, pH 8.0, 37°C) [Coelho 2012]; 0.245 s-1 for N1-methylnicotinamide (mAOX3 wild type, pH 8.0, 37°C) [Coelho 2012]; 0.32 s-1 for benzaldehyde (K889H mutant, pH 8.0, 37°C) [Coelho 2012]; 0.39 s-1 for N1-methylnicotinamide (Y885M mutant, pH 8.0, 37°C) [Coelho 2012]; 0.45 s-1 for N1-methylnicotinamide (A807V/Y885M double mutant, pH 8.0, 37°C) [Coelho 2012]; 0.683 s-1 for benzaldehyde (A807V mutant, pH 8.0, 37°C) [Coelho 2012]; 0.685 s-1 for Phthalazine (A807V mutant, pH 8.0, 37°C) [Coelho 2012]; 0.685 s-1 for Phthalazine (mAOX3 wild type, pH 8.0, 37°C) [Coelho 2012]; 0.69 s-1 for Phthalazine (A807V/Y885M double mutant, pH 8.0, 37°C) [Coelho 2012]; 0.698 s-1 for benzaldehyde (mAOX3 wild type, pH 8.0, 37°C) [Coelho 2012]; 0.727 s-1 for benzaldehyde (A807V/Y885M double mutant, pH 8.0, 37°C) [Coelho 2012]
kcat in Mus musculus: 0.815 s-1 for Phthalazine (Y885M mutant, pH 8.0, 37°C) [Coelho 2012]; 0.862 s-1 for phenanthridine (mAOX3 wild type, pH 8.0, 37°C) [Coelho 2012]; 0.957 s-1 for benzaldehyde (Y885M mutant, pH 8.0, 37°C) [Coelho 2012]; 1.33 s-1 for phenanthridine (K889H mutant, pH 8.0, 37°C) [Coelho 2012]; 3.63 s-1 for phenanthridine (A807V/Y885M double mutant, pH 8.0, 37°C) [Coelho 2012]; 4.45 s-1 for phenanthridine (Y885M mutant, pH 8.0, 37°C) [Coelho 2012]; 5.25 s-1 for phenanthridine (A807V mutant, pH 8.0, 37°C) [Coelho 2012]; 0.18 s-1 for phenanthridine (mutant F1014I, pH 8.0,37°C) [Mahro 2013]; 0.27 s-1 for allopurinol (mutant F1014V, pH 8.0,37°C) [Mahro 2013]; 0.31 s-1 for benzaldehyde (mutant F1014I, pH 8.0,37°C) [Mahro 2013]; 0.38 s-1 for N1-methyl-nicotineamide (mutant F1014V, pH 8.0,37°C) [Mahro 2013]; 0.4 s-1 for N1-methyl-nicotineamide (wild-type, pH 8.0,37°C) [Mahro 2013]; 0.62 s-1 for allopurinol (mutant P1015G, pH 8.0,37°C) [Mahro 2013]; 0.77 s-1 for allopurinol (mutant P1015A, pH 8.0,37°C) [Mahro 2013]; 0.97 s-1 for Phthalazine (mutant F1014I, pH 8.0,37°C) [Mahro 2013]; 1.08 s-1 for N1-methyl-nicotineamide (mutant P1015A, pH 8.0,37°C) [Mahro 2013]; 1.1 s-1 for Phthalazine (wild-type, pH 8.0,37°C) [Mahro 2013]; 1.13 s-1 for benzaldehyde (wild-type, pH 8.0,37°C) [Mahro 2013]; 1.22 s-1 for allopurinol (mutant F776K/A807E/D878L/L881S/Y885R/K889H/P1015T/Y1019L, pH 8.0,37°C) [Mahro 2013]; 1.22 s-1 for allopurinol (wild-type, pH 8.0,37°C) [Mahro 2013]; 1.27 s-1 for benzaldehyde (mutant P1015A, pH 8.0,37°C) [Mahro 2013]; 1.42 s-1 for phenanthridine (mutant F1014V, pH 8.0,37°C) [Mahro 2013]; 1.42 s-1 for phenanthridine (wild-type, pH 8.0,37°C) [Mahro 2013]; 1.55 s-1 for benzaldehyde (mutant P1015G, pH 8.0,37°C) [Mahro 2013]; 1.58 s-1 for allopurinol (mutant F776K/A807E/D878L/L881S/Y885R/K889H/P1015T/Y1019L, pH 8.0,37°C) [Mahro 2013]; 1.92 s-1 for N1-methyl-nicotineamide (mutant P1015G, pH 8.0,37°C) [Mahro 2013]; 2.13 s-1 for benzaldehyde (mutant F1014V, pH 8.0,37°C) [Mahro 2013]; 2.98 s-1 for Phthalazine (mutant P1015A, pH 8.0,37°C) [Mahro 2013]; 3.9 s-1 for benzaldehyde (mutant F776K/A807E/D878L/L881S/Y885R/P1015T/Y1019L, pH 8.0,37°C) [Mahro 2013]; 4.63 s-1 for Phthalazine (mutant F1014V, pH 8.0,37°C) [Mahro 2013]; 5.78 s-1 for Phthalazine (mutant P1015G, pH 8.0,37°C) [Mahro 2013]; 8.73 s-1 for Phthalazine (mutant F776K/A807E/D878L/L881S/Y885R/K889H/P1015T/Y1019L, pH 8.0,37°C) [Mahro 2013]; 8.83 s-1 for phenanthridine (mutant P1015G, pH 8.0,37°C) [Mahro 2013]
kcat in Mus musculus: 9.68 s-1 for phenanthridine (mutant P1015A, pH 8.0,37°C) [Mahro 2013]; 0.18 s-1 for retinalaldehyde (pH 8, 37°C) [Kuecuekgoeze 2017]; 0.26 s-1 for Vanillin (pH 8, 37°C) [Kuecuekgoeze 2017]; 0.33 s-1 for N1-methylnicotinamide (pH 8, 37°C) [Kuecuekgoeze 2017]; 0.47 s-1 for retinalaldehyde (pH 8, 37°C) [Kuecuekgoeze 2017]; 0.51 s-1 for 4-(dimethylamino)cinnamaldehyde (pH 8, 37°C) [Kuecuekgoeze 2017]; 0.75 s-1 for 4-(dimethylamino)cinnamaldehyde (pH 8, 37°C) [Kuecuekgoeze 2017, Kuecuekgoeze 2018]; 0.82 s-1 for N1-methylnicotinamide (pH 8, 37°C) [Kuecuekgoeze 2017]; 1.34 s-1 for Vanillin (pH 8, 37°C) [Kuecuekgoeze 2017, Kuecuekgoeze 2018]; 1.47 s-1 for 4-(dimethylamino)cinnamaldehyde (pH 8, 37°C) [Kuecuekgoeze 2017, Kuecuekgoeze 2018]; 1.94 s-1 for 4-(dimethylamino)cinnamaldehyde (pH 8, 37°C) [Kuecuekgoeze 2017, Kuecuekgoeze 2018]; 2.05 s-1 for retinalaldehyde (pH 8, 37°C) [Kuecuekgoeze 2017]; 2.29 s-1 for Salicylaldehyde (pH 8, 37°C) [Kuecuekgoeze 2017, Kuecuekgoeze 2018]; 2.66 s-1 for Vanillin (pH 8, 37°C) [Kuecuekgoeze 2017, Kuecuekgoeze 2018]; 3.42 s-1 for Salicylaldehyde (pH 8, 37°C) [Kuecuekgoeze 2017]; 3.55 s-1 for Salicylaldehyde (pH 8, 37°C) [Kuecuekgoeze 2017, Kuecuekgoeze 2018]; 3.7 s-1 for Salicylaldehyde (pH 8, 37°C) [Kuecuekgoeze 2017]; 7.5 s-1 for Vanillin (pH 8, 37°C) [Kuecuekgoeze 2017, Kuecuekgoeze 2018]; 0.22 s-1 for Phthalazine (mutant V1016L, pH 8.0, 37°C) [Kuecuekgoeze 2018]; 0.26 s-1 for Vanillin (wild-type, pH 8.0, 37°C) [Kuecuekgoeze 2018]; 0.28 s-1 for Phthalazine (mutant V1016I, pH 8.0, 37°C) [Kuecuekgoeze 2018]; 0.3 s-1 for purine (wild-type, pH 8.0, 37°C) [Kuecuekgoeze 2018]; 0.39 s-1 for Salicylaldehyde (mutant V1016F, pH 8.0, 37°C) [Kuecuekgoeze 2018]; 0.39 s-1 for benzaldehyde (mutant V1016I, pH 8.0, 37°C) [Kuecuekgoeze 2018]; 0.45 s-1 for pentanal (mutant V1016I, pH 8.0, 37°C) [Kuecuekgoeze 2018]; 0.46 s-1 for octanal (pH 8, 37°C) [Kuecuekgoeze 2018]; 0.47 s-1 for phenylacetaldehyde (wild-type, pH 8.0, 37°C) [Kuecuekgoeze 2018]; 0.47 s-1 for benzaldehyde (mutant V1016L, pH 8.0, 37°C) [Kuecuekgoeze 2018]; 0.51 s-1 for 4-(dimethylamino)cinnamaldehyde (wild-type, pH 8.0, 37°C) [Kuecuekgoeze 2018]; 0.52 s-1 for 4-nitrobenzaldehyde (wild-type, pH 8.0, 37°C) [Kuecuekgoeze 2018]; 0.53 s-1 for 4-hydroxybenzaldehyde (wild-type, pH 8.0, 37°C) [Kuecuekgoeze 2018]; 0.53 s-1 for phenylpropionaldehyde (wild-type, pH 8.0, 37°C) [Kuecuekgoeze 2018]; 0.54 s-1 for Heptanal (pH 8, 37°C) [Kuecuekgoeze 2018]; 0.54 s-1 for hexanal (wild-type, pH 8.0, 37°C) [Kuecuekgoeze 2018]
kcat in Mus musculus: 0.54 s-1 for Heptanal (wild-type, pH 8.0, 37°C) [Kuecuekgoeze 2018]; 0.58 s-1 for Salicylaldehyde (mutant V1016I, pH 8.0, 37°C) [Kuecuekgoeze 2018]; 0.59 s-1 for benzaldehyde (mutant M1088V, pH 8.0, 37°C) [Kuecuekgoeze 2018]; 0.61 s-1 for hexanal (pH 8, 37°C) [Kuecuekgoeze 2018]; 0.63 s-1 for Butanal (pH 8, 37°C) [Kuecuekgoeze 2018]; 0.64 s-1 for pentanal (pH 8, 37°C) [Kuecuekgoeze 2018]; 0.64 s-1 for 2-Methoxybenzaldehyde (pH 8, 37°C) [Kuecuekgoeze 2018]; 0.66 s-1 for propionaldehyde (pH 8, 37°C) [Kuecuekgoeze 2018]; 0.66 s-1 for benzaldehyde (mutant V1016F, pH 8.0, 37°C) [Kuecuekgoeze 2018]; 0.67 s-1 for Phthalazine (mutant V1016F, pH 8.0, 37°C) [Kuecuekgoeze 2018]; 0.7 s-1 for Heptanal (pH 8, 37°C) [Kuecuekgoeze 2018]; 0.75 s-1 for octanal (pH 8, 37°C) [Kuecuekgoeze 2018]; 0.8 s-1 for octanal (wild-type, pH 8.0, 37°C) [Kuecuekgoeze 2018]; 0.91 s-1 for 4-hydroxybenzaldehyde (pH 8, 37°C) [Kuecuekgoeze 2018]; 0.92 s-1 for pentanal (mutant M1088V, pH 8.0, 37°C) [Kuecuekgoeze 2018]; 0.93 s-1 for Salicylaldehyde (mutant V1016L, pH 8.0, 37°C) [Kuecuekgoeze 2018]; 0.96 s-1 for 2,4-dihydroxybenzaldehyde (pH 8, 37°C) [Kuecuekgoeze 2018]; 1.04 s-1 for Phthalazine (mutant M1088V, pH 8.0, 37°C) [Kuecuekgoeze 2018]; 1.11 s-1 for pentanal (mutant V1016F, pH 8.0, 37°C) [Kuecuekgoeze 2018]; 1.14 s-1 for benzaldehyde (mutant I1018K, pH 8.0, 37°C) [Kuecuekgoeze 2018]; 1.14 s-1 for Salicylaldehyde (mutant M1088V, pH 8.0, 37°C) [Kuecuekgoeze 2018]; 1.22 s-1 for crotonaldehyde (wild-type, pH 8.0, 37°C) [Kuecuekgoeze 2018]; 1.24 s-1 for ethyl vanillin (pH 8, 37°C) [Kuecuekgoeze 2018]; 1.25 s-1 for benzaldehyde (mutant I1018S, pH 8.0, 37°C) [Kuecuekgoeze 2018]; 1.28 s-1 for pentanal (mutant I1018K, pH 8.0, 37°C) [Kuecuekgoeze 2018]; 1.35 s-1 for phenylpropionaldehyde (pH 8, 37°C) [Kuecuekgoeze 2018]; 1.41 s-1 for propionaldehyde (wild-type, pH 8.0, 37°C) [Kuecuekgoeze 2018]; 1.48 s-1 for acetaldehyde (pH 8, 37°C) [Kuecuekgoeze 2018]; 1.48 s-1 for ethyl vanillin (pH 8, 37°C) [Kuecuekgoeze 2018]; 1.49 s-1 for phenylpropionaldehyde (pH 8, 37°C) [Kuecuekgoeze 2018]; 1.52 s-1 for benzaldehyde (wild-type, pH 8.0, 37°C) [Kuecuekgoeze 2018]; 1.53 s-1 for pentanal (pH 8, 37°C) [Kuecuekgoeze 2018]; 1.57 s-1 for 4-nitrobenzaldehyde (pH 8, 37°C) [Kuecuekgoeze 2018]; 1.62 s-1 for Phthalazine (pH 8, 37°C) [Kuecuekgoeze 2018]; 1.65 s-1 for 2,4-dihydroxybenzaldehyde (pH 8, 37°C) [Kuecuekgoeze 2018]; 1.67 s-1 for cinnamaldehyde (pH 8, 37°C) [Kuecuekgoeze 2018]; 1.84 s-1 for Butanal (wild-type, pH 8.0, 37°C) [Kuecuekgoeze 2018]
kcat in Mus musculus: 1.86 s-1 for 2,4-dihydroxybenzaldehyde (pH 8, 37°C) [Kuecuekgoeze 2018]; 1.89 s-1 for Salicylaldehyde (mutant I1018K, pH 8.0, 37°C) [Kuecuekgoeze 2018]; 1.9 s-1 for 3-Methoxybenzaldehyde (pH 8, 37°C) [Kuecuekgoeze 2018]; 1.9 s-1 for Phthalazine (mutant I1018K, pH 8.0, 37°C) [Kuecuekgoeze 2018]; 1.94 s-1 for 4-hydroxybenzaldehyde (pH 8, 37°C) [Kuecuekgoeze 2018]; 1.96 s-1 for phenanthridine (pH 8, 37°C) [Kuecuekgoeze 2018]; 1.99 s-1 for phenylacetaldehyde (pH 8, 37°C) [Kuecuekgoeze 2018]; 2.01 s-1 for phenanthridine (pH 8, 37°C) [Kuecuekgoeze 2018]; 2.09 s-1 for hexanal (pH 8, 37°C) [Kuecuekgoeze 2018]; 2.11 s-1 for Butanal (pH 8, 37°C) [Kuecuekgoeze 2018]; 2.11 s-1 for crotonaldehyde (pH 8, 37°C) [Kuecuekgoeze 2018]; 2.12 s-1 for 4-nitrobenzaldehyde (pH 8, 37°C) [Kuecuekgoeze 2018]; 2.14 s-1 for 4-methoxybenzaldehyde (pH 8, 37°C) [Kuecuekgoeze 2018]; 2.17 s-1 for purine (pH 8, 37°C) [Kuecuekgoeze 2018]; 2.28 s-1 for phenylacetaldehyde (pH 8, 37°C) [Kuecuekgoeze 2018]; 2.35 s-1 for phenanthridine (pH 8, 37°C) [Kuecuekgoeze 2018]; 2.39 s-1 for propionaldehyde (pH 8, 37°C) [Kuecuekgoeze 2018]; 2.41 s-1 for 4-nitrobenzaldehyde (pH 8, 37°C) [Kuecuekgoeze 2018]; 2.51 s-1 for benzaldehyde (pH 8, 37°C) [Kuecuekgoeze 2018]; 2.65 s-1 for pentanal (mutant I1018S, pH 8.0, 37°C) [Kuecuekgoeze 2018]; 2.73 s-1 for cinnamaldehyde (pH 8, 37°C) [Kuecuekgoeze 2018]; 2.79 s-1 for pentanal (wild-type, pH 8.0, 37°C) [Kuecuekgoeze 2018]; 2.92 s-1 for Phthalazine (pH 8, 37°C) [Kuecuekgoeze 2018]; 2.95 s-1 for cinnamaldehyde (pH 8, 37°C) [Kuecuekgoeze 2018]; 3.31 s-1 for acetaldehyde (wild-type, pH 8.0, 37°C) [Kuecuekgoeze 2018]; 3.39 s-1 for 2,4-dihydroxybenzaldehyde (wild-type, pH 8.0, 37°C) [Kuecuekgoeze 2018]; 3.42 s-1 for Salicylaldehyde (wild-type, pH 8.0, 37°C) [Kuecuekgoeze 2018]; 3.51 s-1 for benzaldehyde (pH 8, 37°C) [Kuecuekgoeze 2018]; 3.69 s-1 for Salicylaldehyde (pH 8, 37°C) [Kuecuekgoeze 2018]; 3.75 s-1 for 4-methoxybenzaldehyde (pH 8, 37°C) [Kuecuekgoeze 2018]; 4.12 s-1 for Phthalazine (pH 8, 37°C) [Kuecuekgoeze 2018]; 4.27 s-1 for Butanal (pH 8, 37°C) [Kuecuekgoeze 2018]; 4.3 s-1 for 3-Methoxybenzaldehyde (pH 8, 37°C) [Kuecuekgoeze 2018]; 4.31 s-1 for 4-hydroxybenzaldehyde (pH 8, 37°C) [Kuecuekgoeze 2018]; 4.34 s-1 for pentanal (pH 8, 37°C) [Kuecuekgoeze 2018]; 4.49 s-1 for Heptanal (pH 8, 37°C) [Kuecuekgoeze 2018]; 4.56 s-1 for hexanal (pH 8, 37°C) [Kuecuekgoeze 2018]; 4.66 s-1 for phenylacetaldehyde (pH 8, 37°C) [Kuecuekgoeze 2018]; 4.7 s-1 for benzaldehyde (pH 8, 37°C) [Kuecuekgoeze 2018]
kcat in Mus musculus: 4.77 s-1 for octanal (pH 8, 37°C) [Kuecuekgoeze 2018]; 5.06 s-1 for propionaldehyde (pH 8, 37°C) [Kuecuekgoeze 2018]; 5.12 s-1 for Salicylaldehyde (mutant I1018S, pH 8.0, 37°C) [Kuecuekgoeze 2018]; 5.3 s-1 for Phthalazine (mutant I1018S, pH 8.0, 37°C) [Kuecuekgoeze 2018]; 5.32 s-1 for benzaldehyde (mutant M1088T, pH 8.0, 37°C) [Kuecuekgoeze 2018]; 5.52 s-1 for Phthalazine (wild-type, pH 8.0, 37°C) [Kuecuekgoeze 2018]; 5.81 s-1 for acetaldehyde (pH 8, 37°C) [Kuecuekgoeze 2018]; 6.2 s-1 for 3-Methoxybenzaldehyde (pH 8, 37°C) [Kuecuekgoeze 2018]; 6.32 s-1 for phenylpropionaldehyde (pH 8, 37°C) [Kuecuekgoeze 2018]; 6.35 s-1 for ethyl vanillin (pH 8, 37°C) [Kuecuekgoeze 2018]; 6.89 s-1 for 2-Methoxybenzaldehyde (pH 8, 37°C) [Kuecuekgoeze 2018]; 7.04 s-1 for acetaldehyde (pH 8, 37°C) [Kuecuekgoeze 2018]; 7.15 s-1 for purine (pH 8, 37°C) [Kuecuekgoeze 2018]; 7.37 s-1 for 4-methoxybenzaldehyde (pH 8, 37°C) [Kuecuekgoeze 2018]; 7.76 s-1 for crotonaldehyde (pH 8, 37°C) [Kuecuekgoeze 2018]; 7.86 s-1 for purine (pH 8, 37°C) [Kuecuekgoeze 2018]; 7.98 s-1 for pentanal (mutant M1088T, pH 8.0, 37°C) [Kuecuekgoeze 2018]; 8.32 s-1 for crotonaldehyde (pH 8, 37°C) [Kuecuekgoeze 2018]; 10.3 s-1 for Phthalazine (mutant M1088T, pH 8.0, 37°C) [Kuecuekgoeze 2018]; 11.25 s-1 for Salicylaldehyde (mutant M1088T, pH 8.0, 37°C) [Kuecuekgoeze 2018]
kcat/KM in Mus musculus: 1.52 mM-1 s-1 for N1-methylnicotinamide (A807V mutant, pH 8.0, 37°C) [Coelho 2012]; 1.92 mM-1 s-1 for N1-methylnicotinamide (mAOX3 wild type, pH 8.0, 37°C) [Coelho 2012]; 1.97 mM-1 s-1 for benzaldehyde (E1266Q mutant, pH 8.0, 37°C) [Coelho 2012]; 2 mM-1 s-1 for N1-methylnicotinamide (K889H mutant, pH 8.0, 37°C) [Coelho 2012]; 4.72 mM-1 s-1 for N1-methylnicotinamide (Y885M mutant, pH 8.0, 37°C) [Coelho 2012]; 12.5 mM-1 s-1 for N1-methylnicotinamide (A807V/Y885M double mutant, pH 8.0, 37°C) [Coelho 2012]; 26.7 mM-1 s-1 for phenanthridine (mAOX3 wild type, pH 8.0, 37°C) [Coelho 2012]; 35.2 mM-1 s-1 for phenanthridine (A807V mutant, pH 8.0, 37°C) [Coelho 2012]; 82.8 mM-1 s-1 for phenanthridine (K889H mutant, pH 8.0, 37°C) [Coelho 2012]; 133.2 mM-1 s-1 for phenanthridine (Y885M mutant, pH 8.0, 37°C) [Coelho 2012]; 136.7 mM-1 s-1 for benzaldehyde (K889H mutant, pH 8.0, 37°C) [Coelho 2012]; 151.8 mM-1 s-1 for benzaldehyde (Y885M mutant, pH 8.0, 37°C) [Coelho 2012]; 158 mM-1 s-1 for benzaldehyde (A807V/Y885M double mutant, pH 8.0, 37°C) [Coelho 2012]; 175.5 mM-1 s-1 for Phthalazine (K889H mutant, pH 8.0, 37°C) [Coelho 2012]; 235.7 mM-1 s-1 for benzaldehyde (A807V mutant, pH 8.0, 37°C) [Coelho 2012]; 238 mM-1 s-1 for Phthalazine (A807V/Y885M double mutant, pH 8.0, 37°C) [Coelho 2012]; 253.7 mM-1 s-1 for Phthalazine (A807V mutant, pH 8.0, 37°C) [Coelho 2012]; 254.7 mM-1 s-1 for Phthalazine (Y885M mutant, pH 8.0, 37°C) [Coelho 2012]; 279.3 mM-1 s-1 for benzaldehyde (mAOX3 wild type, pH 8.0, 37°C) [Coelho 2012]; 307.8 mM-1 s-1 for phenanthridine (A807V/Y885M double mutant, pH 8.0, 37°C) [Coelho 2012]; 489.3 mM-1 s-1 for Phthalazine (mAOX3 wild type, pH 8.0, 37°C) [Coelho 2012]; 0.00008 mM-1 s-1 for allopurinol (mutant F776K/A807E/D878L/L881S/Y885R/K889H/P1015T/Y1019L, pH 8.0,37°C) [Mahro 2013]; 0.0001 mM-1 s-1 for allopurinol (mutant F1014V, pH 8.0,37°C) [Mahro 2013]; 0.0007 mM-1 s-1 for allopurinol (wild-type, pH 8.0,37°C) [Mahro 2013]; 0.0008 mM-1 s-1 for N1-methyl-nicotineamide (mutant F1014V, pH 8.0,37°C) [Mahro 2013]; 0.0015 mM-1 s-1 for allopurinol (mutant P1015A, pH 8.0,37°C) [Mahro 2013]; 0.0015 mM-1 s-1 for allopurinol (mutant P1015G, pH 8.0,37°C) [Mahro 2013]; 0.0018 mM-1 s-1 for benzaldehyde (mutant F776K/A807E/D878L/L881S/Y885R/P1015T/Y1019L, pH 8.0,37°C) [Mahro 2013]; 0.0027 mM-1 s-1 for phenanthridine (mutant F1014I, pH 8.0,37°C) [Mahro 2013]; 0.0031 mM-1 s-1 for N1-methyl-nicotineamide (wild-type, pH 8.0,37°C) [Mahro 2013]; 0.0037 mM-1 s-1 for phenanthridine (mutant F1014V, pH 8.0,37°C) [Mahro 2013]
kcat/KM in Mus musculus: 0.0119 mM-1 s-1 for allopurinol (mutant F776K/A807E/D878L/L881S/Y885R/K889H/P1015T/Y1019L, pH 8.0,37°C) [Mahro 2013]; 0.0119 mM-1 s-1 for Phthalazine (mutant F776K/A807E/D878L/L881S/Y885R/K889H/P1015T/Y1019L, pH 8.0,37°C) [Mahro 2013]; 0.0124 mM-1 s-1 for N1-methyl-nicotineamide (mutant P1015A, pH 8.0,37°C) [Mahro 2013]; 0.013 mM-1 s-1 for benzaldehyde (mutant F1014I, pH 8.0,37°C) [Mahro 2013]; 0.0216 mM-1 s-1 for N1-methyl-nicotineamide (mutant P1015G, pH 8.0,37°C) [Mahro 2013]; 0.044 mM-1 s-1 for phenanthridine (wild-type, pH 8.0,37°C) [Mahro 2013]; 0.098 mM-1 s-1 for benzaldehyde (mutant F1014V, pH 8.0,37°C) [Mahro 2013]; 0.098 mM-1 s-1 for phenanthridine (mutant P1015A, pH 8.0,37°C) [Mahro 2013]; 0.11 mM-1 s-1 for Phthalazine (mutant F1014I, pH 8.0,37°C) [Mahro 2013]; 0.189 mM-1 s-1 for phenanthridine (mutant P1015G, pH 8.0,37°C) [Mahro 2013]; 0.37 mM-1 s-1 for Phthalazine (mutant F1014V, pH 8.0,37°C) [Mahro 2013]; 0.45 mM-1 s-1 for benzaldehyde (wild-type, pH 8.0,37°C) [Mahro 2013]; 0.47 mM-1 s-1 for benzaldehyde (mutant P1015G, pH 8.0,37°C) [Mahro 2013]; 0.56 mM-1 s-1 for Phthalazine (mutant P1015G, pH 8.0,37°C) [Mahro 2013]; 0.58 mM-1 s-1 for benzaldehyde (mutant P1015A, pH 8.0,37°C) [Mahro 2013]; 0.79 mM-1 s-1 for Phthalazine (wild-type, pH 8.0,37°C) [Mahro 2013]; 1.148 mM-1 s-1 for Phthalazine (mutant P1015A, pH 8.0,37°C) [Mahro 2013]; 11.7 mM-1 s-1 for N1-methylnicotinamide (pH 8, 37°C) [Kuecuekgoeze 2017]; 13.3 mM-1 s-1 for retinalaldehyde (pH 8, 37°C) [Kuecuekgoeze 2017]; 18.3 mM-1 s-1 for retinalaldehyde (pH 8, 37°C) [Kuecuekgoeze 2017]; 25 mM-1 s-1 for Salicylaldehyde (pH 8, 37°C) [Kuecuekgoeze 2017, Kuecuekgoeze 2018]; 48.3 mM-1 s-1 for Vanillin (pH 8, 37°C) [Kuecuekgoeze 2017]; 71.7 mM-1 s-1 for Vanillin (pH 8, 37°C) [Kuecuekgoeze 2017, Kuecuekgoeze 2018]; 87.7 mM-1 s-1 for N1-methylnicotinamide (pH 8, 37°C) [Kuecuekgoeze 2017]; 123.3 mM-1 s-1 for retinalaldehyde (pH 8, 37°C) [Kuecuekgoeze 2017]; 175 mM-1 s-1 for Salicylaldehyde (pH 8, 37°C) [Kuecuekgoeze 2017]; 260 mM-1 s-1 for Salicylaldehyde (pH 8, 37°C) [Kuecuekgoeze 2017]; 568.3 mM-1 s-1 for 4-(dimethylamino)cinnamaldehyde (pH 8, 37°C) [Kuecuekgoeze 2017]; 575 mM-1 s-1 for Vanillin (pH 8, 37°C) [Kuecuekgoeze 2017, Kuecuekgoeze 2018]; 605 mM-1 s-1 for 4-(dimethylamino)cinnamaldehyde (pH 8, 37°C) [Kuecuekgoeze 2017]; 701.7 mM-1 s-1 for Vanillin (pH 8, 37°C) [Kuecuekgoeze 2017]; 1006.7 mM-1 s-1 for Salicylaldehyde (pH 8, 37°C) [Kuecuekgoeze 2017]; 2088.3 mM-1 s-1 for 4-(dimethylamino)cinnamaldehyde (pH 8, 37°C) [Kuecuekgoeze 2017]
kcat/KM in Mus musculus: 3278.3 mM-1 s-1 for 4-(dimethylamino)cinnamaldehyde (pH 8, 37°C) [Kuecuekgoeze 2017]; 0.02 mM-1 s-1 for purine (wild-type, pH 8.0, 37°C) [Kuecuekgoeze 2018]; 0.17 mM-1 s-1 for pentanal (mutant V1016F, pH 8.0, 37°C) [Kuecuekgoeze 2018]; 0.17 mM-1 s-1 for Salicylaldehyde (mutant V1016F, pH 8.0, 37°C) [Kuecuekgoeze 2018]; 0.3 mM-1 s-1 for acetaldehyde (pH 8, 37°C) [Kuecuekgoeze 2018]; 0.5 mM-1 s-1 for Phthalazine (mutant V1016F, pH 8.0, 37°C) [Kuecuekgoeze 2018]; 0.67 mM-1 s-1 for acetaldehyde (wild-type, pH 8.0, 37°C) [Kuecuekgoeze 2018]; 0.67 mM-1 s-1 for benzaldehyde (mutant V1016F, pH 8.0, 37°C) [Kuecuekgoeze 2018]; 0.8 mM-1 s-1 for purine (pH 8, 37°C) [Kuecuekgoeze 2018]; 1.3 mM-1 s-1 for acetaldehyde (pH 8, 37°C) [Kuecuekgoeze 2018]; 1.7 mM-1 s-1 for crotonaldehyde (pH 8, 37°C) [Kuecuekgoeze 2018]; 2.5 mM-1 s-1 for purine (pH 8, 37°C) [Kuecuekgoeze 2018]; 3.2 mM-1 s-1 for propionaldehyde (pH 8, 37°C) [Kuecuekgoeze 2018]; 3.3 mM-1 s-1 for Butanal (pH 8, 37°C) [Kuecuekgoeze 2018]; 6.2 mM-1 s-1 for propionaldehyde (wild-type, pH 8.0, 37°C) [Kuecuekgoeze 2018]; 6.7 mM-1 s-1 for 2,4-dihydroxybenzaldehyde (pH 8, 37°C) [Kuecuekgoeze 2018]; 8.3 mM-1 s-1 for propionaldehyde (pH 8, 37°C) [Kuecuekgoeze 2018]; 8.3 mM-1 s-1 for phenylacetaldehyde (pH 8, 37°C) [Kuecuekgoeze 2018]; 8.3 mM-1 s-1 for Phthalazine (mutant V1016L, pH 8.0, 37°C) [Kuecuekgoeze 2018]; 11.7 mM-1 s-1 for pentanal (pH 8, 37°C) [Kuecuekgoeze 2018]; 13.3 mM-1 s-1 for Salicylaldehyde (mutant V1016I, pH 8.0, 37°C) [Kuecuekgoeze 2018]; 15 mM-1 s-1 for phenylacetaldehyde (wild-type, pH 8.0, 37°C) [Kuecuekgoeze 2018]; 15 mM-1 s-1 for pentanal (mutant V1016I, pH 8.0, 37°C) [Kuecuekgoeze 2018]; 20 mM-1 s-1 for crotonaldehyde (pH 8, 37°C) [Kuecuekgoeze 2018]; 25 mM-1 s-1 for phenylpropionaldehyde (pH 8, 37°C) [Kuecuekgoeze 2018]; 26.7 mM-1 s-1 for Phthalazine (mutant V1016I, pH 8.0, 37°C) [Kuecuekgoeze 2018]; 31.7 mM-1 s-1 for Butanal (wild-type, pH 8.0, 37°C) [Kuecuekgoeze 2018]; 31.7 mM-1 s-1 for pentanal (mutant M1088V, pH 8.0, 37°C) [Kuecuekgoeze 2018]; 42 mM-1 s-1 for phenylacetaldehyde (pH 8, 37°C) [Kuecuekgoeze 2018]; 46.7 mM-1 s-1 for phenylpropionaldehyde (wild-type, pH 8.0, 37°C) [Kuecuekgoeze 2018]; 50 mM-1 s-1 for Vanillin (wild-type, pH 8.0, 37°C) [Kuecuekgoeze 2018]; 53.3 mM-1 s-1 for Salicylaldehyde (mutant V1016L, pH 8.0, 37°C) [Kuecuekgoeze 2018]; 58.3 mM-1 s-1 for pentanal (wild-type, pH 8.0, 37°C) [Kuecuekgoeze 2018]; 63 mM-1 s-1 for pentanal (pH 8, 37°C) [Kuecuekgoeze 2018]
kcat/KM in Mus musculus: 65 mM-1 s-1 for phenylpropionaldehyde (pH 8, 37°C) [Kuecuekgoeze 2018]; 70 mM-1 s-1 for octanal (pH 8, 37°C) [Kuecuekgoeze 2018]; 76.7 mM-1 s-1 for benzaldehyde (mutant V1016I, pH 8.0, 37°C) [Kuecuekgoeze 2018]; 83.3 mM-1 s-1 for crotonaldehyde (wild-type, pH 8.0, 37°C) [Kuecuekgoeze 2018]; 83.3 mM-1 s-1 for Salicylaldehyde (mutant M1088V, pH 8.0, 37°C) [Kuecuekgoeze 2018]; 88.3 mM-1 s-1 for benzaldehyde (mutant V1016L, pH 8.0, 37°C) [Kuecuekgoeze 2018]; 95 mM-1 s-1 for pentanal (mutant I1018K, pH 8.0, 37°C) [Kuecuekgoeze 2018]; 98 mM-1 s-1 for Heptanal (pH 8, 37°C) [Kuecuekgoeze 2018]; 111.7 mM-1 s-1 for octanal (wild-type, pH 8.0, 37°C) [Kuecuekgoeze 2018]; 117 mM-1 s-1 for hexanal (pH 8, 37°C) [Kuecuekgoeze 2018]; 128 mM-1 s-1 for 2,4-dihydroxybenzaldehyde (wild-type, pH 8.0, 37°C) [Kuecuekgoeze 2018]; 137 mM-1 s-1 for 4-nitrobenzaldehyde (pH 8, 37°C) [Kuecuekgoeze 2018]; 138 mM-1 s-1 for 4-hydroxybenzaldehyde (pH 8, 37°C) [Kuecuekgoeze 2018]; 140 mM-1 s-1 for pentanal (mutant M1088T, pH 8.0, 37°C) [Kuecuekgoeze 2018]; 166.7 mM-1 s-1 for hexanal (wild-type, pH 8.0, 37°C) [Kuecuekgoeze 2018]; 178 mM-1 s-1 for Heptanal (pH 8, 37°C) [Kuecuekgoeze 2018]; 180 mM-1 s-1 for benzaldehyde (pH 8, 37°C) [Kuecuekgoeze 2018]; 188 mM-1 s-1 for Phthalazine (pH 8, 37°C) [Kuecuekgoeze 2018]; 196.7 mM-1 s-1 for pentanal (mutant I1018S, pH 8.0, 37°C) [Kuecuekgoeze 2018]; 218 mM-1 s-1 for phenanthridine (pH 8, 37°C) [Kuecuekgoeze 2018]; 233 mM-1 s-1 for octanal (pH 8, 37°C) [Kuecuekgoeze 2018]; 235 mM-1 s-1 for Salicylaldehyde (mutant I1018K, pH 8.0, 37°C) [Kuecuekgoeze 2018]; 245 mM-1 s-1 for ethyl vanillin (pH 8, 37°C) [Kuecuekgoeze 2018]; 248 mM-1 s-1 for Butanal (pH 8, 37°C) [Kuecuekgoeze 2018]; 248.3 mM-1 s-1 for Phthalazine (mutant I1018K, pH 8.0, 37°C) [Kuecuekgoeze 2018]; 257 mM-1 s-1 for ethyl vanillin (pH 8, 37°C) [Kuecuekgoeze 2018]; 260 mM-1 s-1 for Salicylaldehyde (wild-type, pH 8.0, 37°C) [Kuecuekgoeze 2018]; 270 mM-1 s-1 for Heptanal (wild-type, pH 8.0, 37°C) [Kuecuekgoeze 2018]; 270 mM-1 s-1 for cinnamaldehyde (pH 8, 37°C) [Kuecuekgoeze 2018]; 277 mM-1 s-1 for 4-hydroxybenzaldehyde (wild-type, pH 8.0, 37°C) [Kuecuekgoeze 2018]; 308 mM-1 s-1 for 3-Methoxybenzaldehyde (pH 8, 37°C) [Kuecuekgoeze 2018]; 315 mM-1 s-1 for 4-methoxybenzaldehyde (pH 8, 37°C) [Kuecuekgoeze 2018]; 315 mM-1 s-1 for Phthalazine (mutant M1088V, pH 8.0, 37°C) [Kuecuekgoeze 2018]; 318 mM-1 s-1 for 4-methoxybenzaldehyde (pH 8, 37°C) [Kuecuekgoeze 2018]; 325 mM-1 s-1 for 4-hydroxybenzaldehyde (pH 8, 37°C) [Kuecuekgoeze 2018]
kcat/KM in Mus musculus: 355 mM-1 s-1 for 2-Methoxybenzaldehyde (pH 8, 37°C) [Kuecuekgoeze 2018]; 397 mM-1 s-1 for 4-nitrobenzaldehyde (wild-type, pH 8.0, 37°C) [Kuecuekgoeze 2018]; 455 mM-1 s-1 for 2,4-dihydroxybenzaldehyde (pH 8, 37°C) [Kuecuekgoeze 2018]; 473.3 mM-1 s-1 for Salicylaldehyde (mutant M1088T, pH 8.0, 37°C) [Kuecuekgoeze 2018]; 490 mM-1 s-1 for 4-nitrobenzaldehyde (pH 8, 37°C) [Kuecuekgoeze 2018]; 510 mM-1 s-1 for hexanal (pH 8, 37°C) [Kuecuekgoeze 2018]; 512 mM-1 s-1 for 3-Methoxybenzaldehyde (pH 8, 37°C) [Kuecuekgoeze 2018]; 545 mM-1 s-1 for benzaldehyde (mutant I1018K, pH 8.0, 37°C) [Kuecuekgoeze 2018]; 556.7 mM-1 s-1 for Salicylaldehyde (mutant I1018S, pH 8.0, 37°C) [Kuecuekgoeze 2018]; 568 mM-1 s-1 for 4-(dimethylamino)cinnamaldehyde (pH 8, 37°C) [Kuecuekgoeze 2018]; 605 mM-1 s-1 for 4-(dimethylamino)cinnamaldehyde (wild-type, pH 8.0, 37°C) [Kuecuekgoeze 2018]; 665 mM-1 s-1 for Phthalazine (wild-type, pH 8.0, 37°C) [Kuecuekgoeze 2018]; 693 mM-1 s-1 for benzaldehyde (wild-type, pH 8.0, 37°C) [Kuecuekgoeze 2018]; 735 mM-1 s-1 for benzaldehyde (mutant M1088V, pH 8.0, 37°C) [Kuecuekgoeze 2018]; 805 mM-1 s-1 for phenanthridine (pH 8, 37°C) [Kuecuekgoeze 2018]; 831.7 mM-1 s-1 for benzaldehyde (mutant M1088T, pH 8.0, 37°C) [Kuecuekgoeze 2018]; 896.7 mM-1 s-1 for Phthalazine (mutant I1018S, pH 8.0, 37°C) [Kuecuekgoeze 2018]; 1007 mM-1 s-1 for Salicylaldehyde (pH 8, 37°C) [Kuecuekgoeze 2018]; 1043 mM-1 s-1 for 2-Methoxybenzaldehyde (pH 8, 37°C) [Kuecuekgoeze 2018]; 1096.7 mM-1 s-1 for Phthalazine (mutant M1088T, pH 8.0, 37°C) [Kuecuekgoeze 2018]; 1136.7 mM-1 s-1 for benzaldehyde (mutant I1018S, pH 8.0, 37°C) [Kuecuekgoeze 2018]; 1137 mM-1 s-1 for cinnamaldehyde (pH 8, 37°C) [Kuecuekgoeze 2018]; 1388 mM-1 s-1 for Phthalazine (pH 8, 37°C) [Kuecuekgoeze 2018]; 3140 mM-1 s-1 for benzaldehyde (pH 8, 37°C) [Kuecuekgoeze 2018]; 3278 mM-1 s-1 for 4-(dimethylamino)cinnamaldehyde (pH 8, 37°C) [Kuecuekgoeze 2018]
Specific activity in Mus musculus: 0.0028 µmol/min/mg (female liver) [Kurosaki 1999]; 0.0234 µmol/min/mg (male liver) [Kurosaki 1999]; 0.026 µmol/min/mg (male liver treated with testosterone propionate) [Kurosaki 1999]; 0.026 µmol/min/mg (female liver treated with testosterone propionate) [Kurosaki 1999]; 0.355 µmol/min/mg (female enzyme untreated) [Yoshihara 1997]; 0.553 µmol/min/mg (female enzyme after treatment with testosterone propionate) [Yoshihara 1997]; 0.596 µmol/min/mg (male enzyme) [Yoshihara 1997]; 0.562 µmol/min/mg (recombinant enzyme) [Huang 1999]; 0.75 µmol/min/mg [Vila 2004]; 0.146 µmol/min/mg (substrate salicylaldehyde, pH 8, 37°C, after chemical sulfuration of the molybdopterin cofactor) [Kuecuekgoeze 2017]; 0.158 µmol/min/mg (substrate salicylaldehyde, pH 8, 37°C, after chemical sulfuration of the molybdopterin cofactor) [Kuecuekgoeze 2017]; 0.585 µmol/min/mg (substrate salicylaldehyde, pH 8, 37°C, after chemical sulfuration of the molybdopterin cofactor) [Kuecuekgoeze 2017]; 0.88 µmol/min/mg (substrate salicylaldehyde, pH 8, 37°C, after chemical sulfuration of the molybdopterin cofactor) [Kuecuekgoeze 2017]
Function in Mus musculus: physiological function (AOX3 is an enzyme of well known importance in drug metabolism and therefore of increasing importance in recent drug design programs) [Mahro 2011]; physiological function (AOX2 is the isoform generating the largest rate of superoxide radicals of around 40% in relation to moles of substrate converted) [Kuecuekgoeze 2017]; physiological function (isoform AOX1 is the homolog to the human enzyme and produces a rate of approximately 30% of superoxide radicals in relation to moles of substrate converted) [Kuecuekgoeze 2017]; metabolism (3-substituted quinoline triazolopyridine compounds used as c-Met kinase inhibitors are subject to aldehyde oxidase-mediated metabolism. Several compounds are unstable in monkey liver cytosolic incubations. Small electron-donating groups at the 3-quinoline moiety make the analogs more susceptible to metabolism, whereas large 3-substituents may reverse the trend) [Zhang 2018]
Localisation in Mus musculus: cytosol [Kurosaki 1999, Yoshihara 1997, Tatsumi 1987, Kitamura 1984a, Al-Salmy 2002, Klecker 2006, Garattini 2008, Zhang 2018]; cytoplasm [Huang 1999]; cytosol (enhanced retinal oxidase activity afer exposure to 2,3,7,8-tetrachlorodibenzo-p-dioxin. No effect by supplemental vitamin A) [Yang 2005]

References:
[Kurosaki 1999] Kurosaki, M.; Demontis, S.; Barzago, M.M.; Garattini, E.; Terao, M. Molecular cloning of the cDNA coding for mouse aldehyde oxidase: tissue distribution and regulation in vivo by testosterone (1999), Biochem. J., 341, 71-80.
[Yoshihara 1997] Yoshihara, S.i.; Tatsumi, K. Purification and characterization of hepatic aldehyde oxidase in male and female mice (1997), Arch. Biochem. Biophys., 338, 29-34.
[Tatsumi 1987] Tatsumi, K.; Ishigai, M. Oxime-metabolizing activity of liver aldehyde oxidase (1987), Arch. Biochem. Biophys., 253, 413-418.
[Kitamura 1984a] Kitamura, S.; Tatsumi, K. Involvement of liver aldehyde oxidase in the reduction of nicotinamide N-oxide (1984), Biochem. Biophys. Res. Commun., 120, 602-606.
[Huang 1999] Huang, D.Y.; Furukawa, A.; Ichikawa, Y. Molecular cloning of retinal oxidase/aldehyde oxidase cDNAs from rabbit and mouse livers and functional expression of recombinant mouse retinal oxidase cDNA in E. coli (1999), Arch. Biochem. Biophys., 364, 264-272.
[Al-Salmy 2002] Al-Salmy, H.S. Inter-strain variability in aldehyde oxidase activity in the mouse (2002), Comp. Biochem. Physiol. C, 132, 341-347.
[Vila 2004] Vila, R.; Kurosaki, M.; Barzago, M.M.; Kolek, M.; Bastone, A.; Colombo, L.; Salmona, M.; Terao, M.; Garattini, E. Regulation and biochemistry of mouse molybdo-flavoenzymes. The DBA/2 mouse is selectively deficient in the expression of aldehyde oxidase homologues 1 and 2 and represents a unique source for the purification and characterization of aldehyde oxidase (2004), J. Biol. Chem., 279, 8668-8683.
[Klecker 2006] Klecker, R.W.; Cysyk, R.L.; Collins, J.M. Zebularine metabolism by aldehyde oxidase in hepatic cytosol from humans, monkeys, dogs, rats, and mice: influence of sex and inhibitors (2006), Bioorg. Med. Chem., 14, 62-66.
[Yang 2005] Yang, Y.M.; Huang, D.Y.; Liu, G.F.; Zhong, J.C.; Du, K.; Li, Y.F.; Song, X.H. Effects of 2,3,7,8-tetrachlorodibenzo-p-dioxin on vitamin A metabolism in mice (2005), J. Biochem. Mol. Toxicol., 19, 327-335.
[Garattini 2008] Garattini, E.; Fratelli, M.; Terao, M. Mammalian aldehyde oxidases: genetics, evolution and biochemistry (2008), Cell. Mol. Life Sci., 65, 1019-1048.
[Schumann 2009] Schumann, S.; Terao, M.; Garattini, E.; Saggu, M.; Lendzian, F.; Hildebrandt, P.; Leimkuehler, S. Site directed mutagenesis of amino acid residues at the active site of mouse aldehyde oxidase AOX1 (2009), PLoS ONE, 4, e5348.
[Mahro 2011] Mahro, M.; Coelho, C.; Trincao, J.; Rodrigues, D.; Terao, M.; Garattini, E.; Saggu, M.; Lendzian, F.; Hildebrandt, P.; Romao, M.J.; Leimkuehler, S. Characterization and crystallization of mouse aldehyde oxidase 3: from mouse liver to Escherichia coli heterologous protein expression (2011), Drug Metab. Dispos., 39, 1939-1945.
[Coelho 2012] Coelho, C.; Mahro, M.; Trincao, J.; Carvalho, A.T.; Ramos, M.J.; Terao, M.; Garattini, E.; Leimkuehler, S.; Romao, M.J. The first mammalian aldehyde oxidase crystal structure: insights into substrate specificity (2012), J. Biol. Chem., 287, 40690-40702.
[Mahro 2013] Mahro, M.; Bras, N.F.; Cerqueira, N.M.; Teutloff, C.; Coelho, C.; Romao, M.J.; Leimkuehler, S. Identification of crucial amino acids in mouse aldehyde oxidase 3 that determine substrate specificity (2013), PLoS ONE, 8, e82285.
[Kuecuekgoeze 2017] Kuecuekgoeze, G.; Terao, M.; Garattini, E.; Leimkuehler, S. Direct comparison of the enzymatic characteristics and superoxide production of the four aldehyde oxidase enzymes present in mouse (2017), Drug Metab. Dispos., 45, 947-955 .
[Zhang 2018] Zhang, J.W.; Xiao, W.; Gao, Z.T.; Yu, Z.T.; Zhang, J.Y.J. Metabolism of c-Met kinase inhibitors containing quinoline by aldehyde oxidase, electron donating, and steric hindrance effect (2018), Drug Metab. Dispos., 46, 1847-1855 .
[Kuecuekgoeze 2018] Kuecuekgoeze, G.; Leimkuehler, S. Direct comparison of the four aldehyde oxidase enzymes present in mouse gives insight into their substrate specificities (2018), PLoS ONE, 13, e0191819 .